Organism: Pseudomonas aeruginosa PAO1
Source: PAMDB

Proteins:
L-sorbosone dehydrogenase (PA2414)

Metabolites:
H2O; 2-keto-L-gulonate; H+; L-sorbosone+2,6-lactone; L-sorbosone; D-sorbitol; keto-L-sorbose

Pathway: 2-keto-L-gulonate biosynthesis (PWY-5782)